Organism: Pectobacterium atrosepticum (strain SCRI 1043 / ATCC BAA-672) (Erwinia carotovora subsp. atroseptica)

Sub-pathway: pyridoxine 5'-phosphate from D-erythrose 4-phosphate
Step 1 of 5: D-erythrose-4-phosphate dehydrogenase, gene epd (ECA3913), UniProt Q6D086, EC 1.2.1.72
  D-erythrose 4-phosphate + NAD(+) + H2O = 4-phospho-D-erythronate + NADH + 2 H(+) [RHEA:12056]
  Location: Cytoplasm
  Function: Catalyzes the NAD-dependent conversion of D-erythrose 4-phosphate to 4-phosphoerythronate.
  Evidence for the pathway: by sequence model
Step 2 of 5: Erythronate-4-phosphate dehydrogenase, gene pdxB (ECA3060), UniProt Q6D2N5, EC 1.1.1.290
  4-phospho-D-erythronate + NAD(+) = (R)-3-hydroxy-2-oxo-4-phosphooxybutanoate + NADH + H(+) [RHEA:18829]
  Location: Cytoplasm
  Evidence for the pathway: by sequence model
Step 3 of 5: Phosphoserine aminotransferase, gene serC (ECA2594), UniProt Q6D400, EC 2.6.1.52
  O-phospho-L-serine + 2-oxoglutarate = 3-phosphooxypyruvate + L-glutamate [RHEA:14329]
  4-(phosphooxy)-L-threonine + 2-oxoglutarate = (R)-3-hydroxy-2-oxo-4-phosphooxybutanoate + L-glutamate [RHEA:16573]
  Cofactors: pyridoxal 5'-phosphate
  Location: Cytoplasm
  Evidence for the pathway: by sequence model
Step 5 of 5: Pyridoxine 5'-phosphate synthase, gene pdxJ (ECA3275), UniProt Q3V7N3, EC 2.6.99.2
  3-amino-2-oxopropyl phosphate + 1-deoxy-D-xylulose 5-phosphate = pyridoxine 5'-phosphate + phosphate + 2 H2O + H(+) [RHEA:15265]
  Location: Cytoplasm
  Function: Catalyzes the complicated ring closure reaction between the two acyclic compounds 1-deoxy-D-xylulose-5-phosphate (DXP) and 3-amino-2-oxopropyl phosphate (1-amino-acetone-3-phosphate or AAP) to form pyridoxine 5'-phosphate (PNP) and inorganic phosphate.
  Evidence for the pathway: by sequence model

Pathway: pyridoxine 5'-phosphate biosynthesis (cofactor biosynthesis) in Pectobacterium atrosepticum (strain SCRI 1043 / ATCC BAA-672) (Erwinia carotovora subsp. atroseptica).
